MSC-Exos ameliorate hypoxic pulmonary hypertension by inhibiting the Hsp90aa1/ERK/pERK pathway
From nanotechnology to immunomodulation: emerging strategies targeting macrophages in high altitude pulmonary hypertension. Yi Zhu, et al. J Nanobiotechnology. 2026;24(NA). PMC13173832, F5

(A) MSC-Exos ameliorate hypoxic pulmonary hypertension by inhibiting the Hsp90aa1/ERK/pERK pathway. Reproduced with permission [128]. Copyright. 2023, Elsevier. (B) MSC-Exos exert a therapeutic effect against hypoxia-induced pulmonary hypertension by modulating the YAP1/SPP1 pathway. Reproduced with permission [129]. Copyright. 2023, Elsevier

Possible Homo sapiens genes, matched automatically to the figure's text: MSC, SPP1, YAP1
